Organism: Kineococcus radiotolerans (strain ATCC BAA-149 / DSM 14245 / SRS30216)

Sub-pathway: D-glyceraldehyde 3-phosphate from glycerone phosphate
Step 1 of 1: Triosephosphate isomerase, gene tpiA (Krad_2929), UniProt A6WC54, EC 5.3.1.1
  D-glyceraldehyde 3-phosphate = dihydroxyacetone phosphate [RHEA:18585]
  Location: Cytoplasm
  Function: Involved in the gluconeogenesis. Catalyzes stereospecifically the conversion of dihydroxyacetone phosphate (DHAP) to D-glyceraldehyde-3-phosphate (G3P).
  Evidence for the pathway: by sequence model

Sub-pathway: pyruvate from D-glyceraldehyde 3-phosphate
Step 2 of 5: Phosphoglycerate kinase, gene pgk (Krad_2930), UniProt A6WC55, EC 2.7.2.3
  (2R)-3-phosphoglycerate + ATP = (2R)-3-phospho-glyceroyl phosphate + ADP [RHEA:14801]
  Location: Cytoplasm
  Evidence for the pathway: by sequence model
Step 4 of 5: Enolase, gene eno (Krad_1073), UniProt A6W6X2, EC 4.2.1.11
  (2R)-2-phosphoglycerate = phosphoenolpyruvate + H2O [RHEA:10164]
  Cofactors: Mg(2+)
  Location: Cytoplasm. Secreted. Cell surface
  Function: Catalyzes the reversible conversion of 2-phosphoglycerate (2-PG) into phosphoenolpyruvate (PEP). It is essential for the degradation of carbohydrates via glycolysis.
  Evidence for the pathway: by sequence model

Pathway: glycolysis (carbohydrate degradation) in Kineococcus radiotolerans (strain ATCC BAA-149 / DSM 14245 / SRS30216).
